MNXR205735: reaction in the MetaNetX namespace

Reaction: [Pyruvate Dehydrogenase (Acetyl-Transferring)] + ATP = Hydrogen phosphate + ADP
Not balanced or not checked.

The same reaction in each source database:
- VMH HMR_9517: ATP + [Pyruvate Dehydrogenase (Acetyl-Transferring)] => h + ADP + Hydrogen phosphate
